MNXR123857: reaction in the MetaNetX namespace

Reaction: a proteinogenic amino acid + 2-Oxo-9-methylthiononanoic acid = a 2-oxo acid + L-pentahomomethionine
Not balanced or not checked.
Compounds:
- a proteinogenic amino acid (MNXM1075; metacycM:Amino-Acids-20), C2H4NO2*, charge 0, SMILES [*][C@H]([NH3+])C(=O)[O-]
- 2-Oxo-9-methylthiononanoic acid (MNXM3822; chebi:80974), C10H18O3S, charge 0, SMILES CSCCCCCCCC(=O)C(=O)O
- a 2-oxo acid (named as in the source reaction)
- L-pentahomomethionine (MNXM730735; chebi:134635), C10H21NO2S, charge 0, SMILES CSCCCCCCC[C@H]([NH3+])C(=O)[O-]
EC numbers: 2.6.1

The same reaction in each source database:
- MetaCyc RXNQT-4348: 9-(methylsulfanyl)-2-oxononanoate + a proteinogenic amino acid <=> L-pentahomomethionine + a 2-oxo carboxylate
